Organism: Homo sapiens
Assembly: Heterotetramer

Components:
1. RBX1 (E3 ubiquitin-protein ligase RBX1, UniProt P62877), 1 copy
2. SKP1 (S-phase kinase-associated protein 1, UniProt P63208), 1 copy
3. CUL1 (Cullin-1, UniProt Q13616), 1 copy
4. FBXO46 (F-box only protein 46, UniProt Q6PJ61), 1 copy

EC: 2.3.2.32
PDB structures: 1LDJ
Evidence: biological system reconstruction evidence based on inference from background scientific knowledge used in manual assertion (ECO:0005547)
References: PMID 34445249, PMID 15520277, PMID 30171069

Complex: SCF E3 ubiquitin ligase complex, FBXO46 variant
Complex Portal accession: CPX-8005
Also called: SCF-FBXO46 complex; CRL1-FBXO46 complex; SCF-FBX46 complex

E3 ubiquitin ligase which catalyzes the transfer of ubiquitin from an E2 enzyme to a substrate bound to a substrate receptor by promoting the formation of an isopeptide bond between the Ub carboxy-terminus and specific lysine side chains on the substrate. SCF-FBXO46 target proteins include the F-box protein FBXO31 (Q5XUX0). The SCF-FBXO31 complex (CPX-7971) regulates levels of FBXO31 and thereby prevents senescence in normal growth conditions. Following genotoxic stress, complex activity is abrogated thus increasing FBXO31 levels and enabling maintenance of genomic stability.

Properties: The cullin protein (CUL1) acts as an assembly factor that provides a scaffold for assembly of a RING box-domain protein (RBX1), the adaptor protein (SKP1) and a substrate receptor. CUL1 consists of an N-terminal helical region that adopts a long stalk-like structure and binds the SKP1-F box protein, and a C-terminal globular domain that binds RBX1. CUL1 binds the SKP1-F box protein complex through the N-terminal portion of its first cullin repeat interacting with both SKP1 and the F-box motif

Gene Ontology: SCF ubiquitin ligase complex (GO:0019005); SCF-dependent proteasomal ubiquitin-dependent protein catabolic process (GO:0031146); ubiquitin binding (GO:0043130); ubiquitin protein ligase activity (GO:0061630)